EC 3.1.3.26: 4-phytase (BRENDA) (part 7 of 14)

kcat:
- 0.52-0.7 s-1 for myo-inositol hexakisphosphate (mutant enzyme E228K, in 0.2 M glycine-HCl buffer at pH 3.5 and 37°C); Aspergillus niger [Kim 2006]
- 0.63 s-1 for myo-inositol hexakisphosphate (mutant enzyme E272Q, in 0.2 M glycine-HCl, at pH 2.5); Aspergillus niger [Weaver 2007]
- 0.82 s-1 for phytate (mutant enzyme K76R); Bacillus amyloliquefaciens [Oh 2001]
- 0.87 s-1 for myo-inositol hexakisphosphate (mutant D144N/V227A/G344D); Escherichia coli [Kim 2008]
- 0.94 s-1 for myo-inositol hexakisphosphate (wild-type); Escherichia coli [Kim 2008]
- 0.97 s-1 for myo-inositol hexakisphosphate (mutant D144N/V227A); Escherichia coli [Kim 2008]
- 102 s-1 for Glycerol 2-phosphate; Avena sativa [Greiner 1999]
- 1037 s-1 for myo-inositol hexakisphosphate (pH 4.0, 0.5 M NaCl); Aspergillus niger [Ullah 2008a]
- 1060 s-1 for myo-inositol hexakisphosphate (pH 2.5, 0.5 M NaCl); Escherichia coli [Ullah 2008a]
- 1167 s-1 for myo-inositol hexakisphosphate (pH 2.5, no salt); Escherichia coli [Ullah 2008a]
- 117 s-1 for phytate (mutant enzyme D55A); Bacillus amyloliquefaciens [Oh 2001]
- 11800 s-1 for phytate (mutant enzyme R122K); Bacillus amyloliquefaciens [Oh 2001]
- 11810 s-1 for phytate (mutant enzyme R122K); Bacillus amyloliquefaciens [Oh 2001]
- 123.1 s-1 for myo-inositol hexakisphosphate (wild type enzyme, in 0.2 M citrate buffer at pH 5.5 and 37°C); Aspergillus niger [Kim 2006]
- 12400 s-1 for phytate (mutant enzyme D258A); Bacillus amyloliquefaciens [Oh 2001]
- 12430 s-1 for phytate (mutant enzyme D258A); Bacillus amyloliquefaciens [Oh 2001]
- 1305 s-1 for myo-inositol hexakisphosphate (pH 5.5, 0.5 M NaCl); Aspergillus niger [Ullah 2008a]
- 16 s-1 for AMP; Avena sativa [Greiner 1999]
- 1640 s-1 for myo-inositol hexakisphosphate (pH 2.5, 60°C); Enterobacter sp. ACSS [Chanderman 2016]
- 17 s-1 for myo-inositol hexakisphosphate (wild type enzyme, in 0.2 M glycine-HCl, at pH 3.2); Aspergillus niger [Weaver 2007]
- 17 s-1 for pyridoxal phosphate; Avena sativa [Greiner 1999]
- 1857 s-1 for myo-inositol hexakisphosphate (pH 6.0, no salt); Escherichia coli [Ullah 2008a]
- 210 s-1 for fructose 1,6-diphosphate; Avena sativa [Greiner 1999]
- 2200 s-1 for myo-inositol hexakisphosphate; Peniophora lycii [Ullah 2003a]
- 2230 s-1 for myo-inositol hexakisphosphate (pH 5.5, 37°C, recombinant nonglycosylated enzyme expressed from Escherichia coli); Shigella sp. CD2 [Pal Roy 2016]
- 2283 s-1 for myo-inositol hexakisphosphate; Yersinia pestis [Huang 2008]
- 23.8 s-1 for myo-inositol hexakisphosphate (wild type enzyme, in 0.2 M glycine-HCl, at pH 2.5); Aspergillus niger [Weaver 2007]
- 231 s-1 for myo-inositol hexakisphosphate (phytic acid sodium salt); Aspergillus japonicus [Promdonkoy 2009]
- 231 s-1 for myo-inositol-1,2,3,4,5,6-hexakisphosphate (recombinant isozyme b, pH 5.0, 36°C); Oryza sativa Japonica Group [Dionisio 2011]
- 236.2 s-1 for myo-inositol hexakisphosphate (pH 4.5, 50°C); Burkholderia sp. a13(2014) [Graminho 2015]
- 253.5 s-1 for myo-inositol hexakisphosphate (phytic acid dipotassium salt); Aspergillus niger [Promdonkoy 2009]
- 2531 s-1 for myo-inositol hexakisphosphate; Yersinia rohdei [Huang 2008]
- 26.6 s-1 for myo-inositol hexakisphosphate (pH 7.0); Bacillus sp. (in: Bacteria) [Choi 2001]
- 27 s-1 for phytate (mutant enzyme Y159H); Bacillus amyloliquefaciens [Oh 2001]
- 279.3 s-1 for myo-inositol hexakisphosphate (phytic acid dipotassium salt); Aspergillus japonicus [Promdonkoy 2009]
- 281 s-1 for myo-inositol hexakisphosphate (phytic acid sodium salt); Aspergillus niger [Promdonkoy 2009]
- 29060 s-1 for phytate (mutant enzyme R122E); Bacillus amyloliquefaciens [Oh 2001]
- 29100 s-1 for phytate (mutant enzyme R122E); Bacillus amyloliquefaciens [Oh 2001]
- 3.17 s-1 for myo-inositol hexakisphosphate (mutant enzyme E272K, in 0.2 M glycine-HCl, at pH 2.5); Aspergillus niger [Weaver 2007]
- 3.5 s-1 for myo-inositol hexakisphosphate (mutant enzyme E272K, in 0.2 M glycine-HCl, at pH 3.2); Aspergillus niger [Weaver 2007]
- 300 s-1 for myo-inositol hexakisphosphate (pH 5.0, 58°C, recombinant enzyme); Aspergillus ficuum [Ullah 2002]
- 300000 s-1 for myo-inositol hexakisphosphate (pH 2.5, 55°C. The enzyme may be a 3-phytase, EC 3.1.3.8, or a 6-phytase, EC 3.1.3.26. The product of the hydrolysis of myo-inositol hexakisphosphate i.e. myo-inositol 1,2,3,4,5-pentakisphosphate or myo-inositol 1,3,4,5,6-pentakisphosphate has not been identified); Aspergillus niger [Vats 2005]
- 305 s-1 for 1-naphthyl phosphate; Avena sativa [Greiner 1999]
- 348 s-1 for myo-inositol hexakisphosphate; Aspergillus ficuum [Ullah 2000]
- 348 s-1 for myo-inositol hexakisphosphate (pH 5.0, 58°C); Aspergillus ficuum [Ullah 2000]
- 348 s-1 for myo-inositol hexakisphosphate (pH 5.0, 58°C, native enzyme); Aspergillus ficuum [Ullah 2002]
- 35 s-1 for fructose 6-phosphate; Avena sativa [Greiner 1999]
- 356 s-1 for myo-inositol hexakisphosphate; Avena sativa [Greiner 1999]
- 357500 s-1 for 4-nitrophenyl phosphate (pH 2.5); Aspergillus fumigatus [Rodriguez 2000]
- 358 s-1 for myo-inositol hexakisphosphate; Secale cereale [Greiner 1998]
- 358000 s-1 for 4-nitrophenyl phosphate (pH 2.5); Aspergillus fumigatus [Rodriguez 2000]
- 360 s-1 for 2-naphthyl phosphate; Avena sativa [Greiner 1999]
- 375 s-1 for p-nitrophenyl phosphate; Avena sativa [Greiner 1999]
- 388 s-1 for GTP; Avena sativa [Greiner 1999]
- 389 s-1 for myo-inositol hexakisphosphate (pH 4.0, no salt); Aspergillus niger [Ullah 2008a]
- 40.67 s-1 for myo-inositol hexakisphosphate (mutant enzyme E272Q, in 0.2 M glycine-HCl, at pH 2.5); Aspergillus niger [Weaver 2007]
- 411700 s-1 for myo-inositol hexakisphosphate (pH 5.5); Aspergillus fumigatus [Rodriguez 2000]
- 412000 s-1 for myo-inositol hexakisphosphate (pH 5.5); Aspergillus fumigatus [Rodriguez 2000]
- 43.97 s-1 for myo-inositol hexakisphosphate (wild type enzyme, in 0.2 M glycine-HCl buffer at pH 3.5 and 37°C); Aspergillus niger [Kim 2006]
- 44.83 s-1 for myo-inositol hexakisphosphate (mutant enzyme E228K, in 0.2 M citrate buffer at pH 5.5 and 37°C); Aspergillus niger [Kim 2006]
- 450 s-1 for ADP; Avena sativa [Greiner 1999]
- 46 s-1 for myo-inositol hexakisphosphate; Aspergillus fumigatus [Ullah 2000]
- 46 s-1 for myo-inositol hexakisphosphate (pH 5.0, 58°C); Aspergillus fumigatus [Ullah 2000]
- 490 s-1 for p-nitrophenyl phosphate; Escherichia coli [Greiner 1993]
- 5 s-1 for O-phospho-L-Ser; Avena sativa [Greiner 1999]
- 5.7 s-1 for myo-inositol hexakisphosphate (wild type enzyme, in 0.2 M glycine-HCl buffer at pH 3.5 and 37°C); Aspergillus niger [Kim 2006]
- 51 s-1 for myo-inositol hexakisphosphate (pH 5.5); Rhizopus microsporus var. oligosporus [Casey 2004]
- 51.2 s-1 for myo-inositol hexakisphosphate (native protein); Debaryomyces castellii [Ragon 2008]
- 5530 s-1 for phytate (mutant enzyme E227A); Bacillus amyloliquefaciens [Oh 2001]
- 5532 s-1 for phytate (mutant enzyme E227A); Bacillus amyloliquefaciens [Oh 2001]
- 59.2 s-1 for myo-inositol hexakisphosphate (recombinant protein); Debaryomyces castellii [Ragon 2008]
- 59550 s-1 for phytate (wild-type enzyme); Bacillus amyloliquefaciens [Oh 2001]
- 59600 s-1 for phytate (wild-type enzyme); Bacillus amyloliquefaciens [Oh 2001]
- 6210 s-1 for myo-inositol hexakisphosphate; Escherichia coli [Greiner 1993]
- 645 s-1 for ATP; Avena sativa [Greiner 1999]
- 655 s-1 for myo-inositol hexakisphosphate (in 0.1 M sodium acetate buffer, pH 6.0, at 37°C); Secale cereale [Greiner 2007b]
- 6931 s-1 for myo-inositol hexakisphosphate (in 0.1 M sodium acetate buffer, pH 4.5, at 37°C); Escherichia coli [Greiner 2007b]
- 70 s-1 for glucose 6-phosphate; Avena sativa [Greiner 1999]
- 720 s-1 for myo-inositol hexakisphosphate (pH 5.5, 37°C, recombinant glycosylated enzyme expressed from Pichia pastoris); Shigella sp. CD2 [Pal Roy 2016]
- 745 s-1 for myo-inositol hexakisphosphate (pH 5.0, no salt); Aspergillus niger [Ullah 2008a]
- 80.74 s-1 for myo-inositol hexakisphosphate (mutant enzyme E228K, in 0.2 M glycine-HCl buffer at pH 3.5 and 37°C); Aspergillus niger [Kim 2006]
- 88.83 s-1 for myo-inositol hexakisphosphate (wild type enzyme, in 0.2 M glycine-HCl, at pH 2.5); Aspergillus niger [Weaver 2007]
- 9.3 s-1 for myo-inositol hexakisphosphate (mutant enzyme E272Q, in 0.2 M glycine-HCl, at pH 3.2); Aspergillus niger [Weaver 2007]
- 943 s-1 for diphosphate; Avena sativa [Greiner 1999]

kcat/KM:
- 1199 mM-1 s-1 for myo-inositol-1,2,3,4,5,6-hexakisphosphate (recombinant enzyme mutant G73E, pH 4.5, 37°C); Escherichia coli [Fu 2011]
- 12389 mM-1 s-1 for myo-inositol hexakisphosphate (pH 5.5, 37°C, recombinant nonglycosylated enzyme expressed from Escherichia coli); Shigella sp. CD2 [Pal Roy 2016]
- 1554 mM-1 s-1 for myo-inositol-1,2,3,4,5,6-hexakisphosphate (recombinant enzyme mutant G73D, pH 4.5, 37°C); Escherichia coli [Fu 2011]
- 3272.7 mM-1 s-1 for myo-inositol hexakisphosphate (pH 5.5, 37°C, recombinant glycosylated enzyme expressed from Pichia pastoris); Shigella sp. CD2 [Pal Roy 2016]
- 428 mM-1 s-1 for myo-inositol-1,2,3,4,5,6-hexakisphosphate (recombinant isozyme b, pH 5.0, 36°C); Oryza sativa Japonica Group [Dionisio 2011]
- 562.4 mM-1 s-1 for myo-inositol hexakisphosphate (pH 4.5, 50°C); Burkholderia sp. a13(2014) [Graminho 2015]
- 6017 mM-1 s-1 for myo-inositol-1,2,3,4,5,6-hexakisphosphate (recombinant enzyme mutant G73S, pH 4.5, 37°C); Escherichia coli [Fu 2011]
- 661 mM-1 s-1 for myo-inositol-1,2,3,4,5,6-hexakisphosphate (recombinant enzyme mutant G73T, pH 4.5, 37°C); Escherichia coli [Fu 2011]
- 6776 mM-1 s-1 for myo-inositol-1,2,3,4,5,6-hexakisphosphate (recombinant wild-type enzyme, pH 4.5, 37°C); Escherichia coli [Fu 2011]
- 7809.5 mM-1 s-1 for myo-inositol hexakisphosphate (pH 2.5, 60°C); Enterobacter sp. ACSS [Chanderman 2016]

Specific activity:
- 32000 OD355/mg; Glycine max [Hegeman 2001]
- 692.0 nKat/ml, recombinant enzyme; Aspergillus ficuum [Ullah 2002]
- compared with the major commercial phytases from Aspergillus niger, Escherichia coli, and Yersinia intermedia, the Yersinia rohdei phytase is more resistant to pepsin, retains more activity under gastric conditions, and releases more inorganic phosphorus (two to ten times) from soybean meal under simulated gastric conditions; Yersinia rohdei [Huang 2008]
- enzyme shows enzymatic activity; Brevundimonas sp. Gc-2-c [Huang 2009]
- phytase activity is found intracellularly while no activity is detected in the culture liquid; Serratia plymuthica [Shedova 2008]
- phytase production is practically absent in the exponential phase and reaches a maximum in the late stationary phase; Serratia plymuthica [Shedova 2008]
- phytic acid content and phytase activity vary significantly among cultivars and market classes, ranging from 16.7 to 25.1 g/kg and from 224 to 361 phytase activity (liberation of inorganic phosphate) micromol/min/kg of sample, respectively; Kodamaea ohmeri [Li 2008]
- specific activity of the purified protein: 8.5-9 U/mg; Bacillus subtilis [Fu 2008]
- specific activity of the purified protein: 8.7 U/mg; Bacillus subtilis, Bacillus sp. (in: Bacteria), Sporolactobacillus laevolacticus [Fu 2008]
- 0.066 µmol/min/mg; Lilium longiflorum [Scott 1986]
- 0.096 µmol/min/mg; Typha latifolia [Hara 1985]
- 0.53 µmol/min/mg; Glycine max, Vigna radiata var. radiata [Sutardy; Buckle 1986, Mandal 1972]
- 1.07 µmol/min/mg; Vigna radiata var. radiata [Maiti 1974]
- 10.2 µmol/min/mg (substrate D-glucose 1-phosphate, 37°C, pH 4.5); Cyberlindnera fabianii [Watanabe 2009]
- 101 µmol/min/mg (crude extract, recombinant protein); Debaryomyces castellii [Ragon 2008]
- 1040 µmol/min/mg; Ceriporia sp. [Lassen 2001]
- 1072 µmol/min/mg (activity of purified appA); Pectobacterium wasabiae [Shao 2008]
- 1080 µmol/min/mg; Peniophora lycii [Lassen 2001]
- 1210 µmol/min/mg; Trametes pubescens [Lassen 2001]
- 1350 µmol/min/mg (native enzyme from Penicillium chrysogenum strain CCT 1273, pH 5.0, 50°C); Penicillium chrysogenum [Ribeiro Correa 2015]
- 157.4 µmol/min/mg (purified extract, native protein); Debaryomyces castellii [Ragon 2008]
- 16 µmol/min/mg; Bacillus sp. (in: Bacteria) [Rao 2008]
- 17 µmol/min/mg (purified recombinant enzyme mutant G73R, pH 4.5, 37°C); Escherichia coli [Fu 2011]
- 174.1 µmol/min/mg (purified enzyme, pH 4.5, 50°C); Burkholderia sp. a13(2014) [Graminho 2015]
- 179.5 µmol/min/mg (recombinant enzyme in potato leaves); Aspergillus ficuum [Ullah 2003b]
- 1792 µmol/min/mg (purified recombinant enzyme, pH 2.5, 37°C); uncultured bacterium [Tan 2016]
- 182 µmol/min/mg (purified extract, recombinant protein); Debaryomyces castellii [Ragon 2008]
- 1844 µmol/min/mg (purified recombinant enzyme, pH 2.5, 40°C); uncultured bacterium [Tan 2016]
- 185 µmol/min/mg (substrate 4-nitrophenyl phosphate, 37°C, pH 4.5); Cyberlindnera fabianii [Watanabe 2009]
- 1952 µmol/min/mg (purified recombinant His-tagged enzyme, pH 5.0, 55°C); Prevotella ruminicola [Mootapally 2016]
- 2.288 µmol/min/mg; Zea mays [Laboure 1993]
- 202.25 µmol/min/mg (purified native enzyme, pH 5.0, 60°C); Loigolactobacillus coryniformis [Demir 2018]
- 216 µmol/min/mg; Peniophora lycii [Ullah 2003a]
- 22 µmol/min/mg (substrate alpha-glycerophosphate, 37°C, pH 4.5); Cyberlindnera fabianii [Watanabe 2009]
- 220 µmol/min/mg (purified recombinant enzyme mutant G73L, pH 4.5, 37°C); Escherichia coli [Fu 2011]
- 2344 µmol/min/mg; Yersinia pestis [Huang 2008]
- 2400 µmol/min/mg (purified recombinant enzyme mutant G73S, pH 4.5, 37°C); Escherichia coli [Fu 2011]
- 2456 µmol/min/mg; Yersinia rohdei [Huang 2008]
- 25 µmol/min/mg (purified enzyme); Bacillus subtilis [Farhat 2008]
- 2860 µmol/min/mg (recombinant enzyme from Penicillium griseoroseum strain T73, pH 5.0, 50°C); Penicillium chrysogenum [Ribeiro Correa 2015]
- 298 µmol/min/mg (purified recombinant enzyme, pH 2.0, 37°C); uncultured bacterium [Tan 2015]
- 2982 µmol/min/mg (purified recombinant nonglycosylated enzyme expressed from Escherichia coli, pH 5.5, 37°C); Shigella sp. CD2 [Pal Roy 2016]
- 307 µmol/min/mg; Avena sativa [Greiner 1999]
- 31.6 µmol/min/mg (substrate beta-glycerophosphate, 37°C, pH 4.5); Cyberlindnera fabianii [Watanabe 2009]
- 31.7 µmol/min/mg (substrate D-glucose 6-phosphate, 37°C, pH 4.5); Cyberlindnera fabianii [Watanabe 2009]
- 3457 µmol/min/mg; Citrobacter braakii [Kim 2003]
- 3524 µmol/min/mg (purified recombinant wild-type enzyme, pH 4.5, 37°C); Escherichia coli [Fu 2011]
- 3548 µmol/min/mg (recombinant enzyme, at 37°C); Citrobacter amalonaticus [Luo 2007]
- 36 µmol/min/mg; Bacillus sp. (in: Bacteria) [Choi 2001]
- 36.26 µmol/min/mg (crude enzyme, pH 5.0, 37°C); Rhodotorula mucilaginosa [Yu 2015]
- 3960 µmol/min/mg (with 4 mM sodium phytate in 0.25 M sodium acetate buffer, pH 4.5, at 37°C); Yersinia intermedia [Huang 2006]
- 400 µmol/min/mg; Agrocybe pediades [Lassen 2001]
- 422 µmol/min/mg (purified recombinant enzyme mutant G73E, pH 4.5, 37°C); Escherichia coli [Fu 2011]
- 447.5 µmol/min/mg (purified native enzyme, pH 5.5, 55°C); Penicillium oxalicum [Kim 2015]
- 46.1 µmol/min/mg (substrate myo-inositol hexakisphosphate, 37°C, pH 4.5); Cyberlindnera fabianii [Watanabe 2009]
- 498 µmol/min/mg (phytase LP2); Lupinus albus [Greiner 2002]
- 5.276 µmol/min/mg; Aspergillus niger [Casey 2003]
- 5.67 µmol/min/mg; Zea mays [Hubel 1996]
- 5000 µmol/min/mg (at37°C, pH 5.5); Escherichia coli [Cowieson 2007]
- 513 µmol/min/mg (purified recombinant enzyme mutant G73T, pH 4.5, 37°C); Escherichia coli [Fu 2011]
- 539 µmol/min/mg (phytase LP11); Lupinus albus [Greiner 2002]
- 6.56 µmol/min/mg; Corylus avellana [Andriotis 2003]
- 607 µmol/min/mg (phytase LP12); Lupinus albus [Greiner 2002]
- 700 µmol/min/mg; Ceriporia sp. [Lassen 2001]
- 72.97 µmol/min/mg (purified enzyme, pH 6.5, 40°C); Priestia aryabhattai [Pal Roy 2017]
- 74 µmol/min/mg (purified recombinant enzyme mutant G73Y, pH 4.5, 37°C); Escherichia coli [Fu 2011]
- 8016 µmol/min/mg; Escherichia coli [Greiner 1993]
- 805.98 µmol/min/mg (purified enzyme, pH 2.5, 60°C); Enterobacter sp. ACSS [Chanderman 2016]
- 874 µmol/min/mg (purified recombinant enzyme mutant G73D, pH 4.5, 37°C); Escherichia coli [Fu 2011]
- 967 µmol/min/mg (purified recombinant glycosylated enzyme expressed from Pichia pastoris, pH 5.5, 37°C); Shigella sp. CD2 [Pal Roy 2016]

Function:
- catalytic center structures of wild-type YkAPPA and its mutants E230G and L162G, catalytic sites are R44, R48, D115, R119, H333, and D334, overview; Yersinia kristensenii [Niu 2017]
- catalytic efficiency of the HAP phytase is determined by key residue Arg79 located in close proximity to the active site; Escherichia coli [Fu 2011]
- homology modeling and computational analysis of Penicillium oxalicum strain KCTC6440 PhyA, comparison to the structure of phytase PhyA from Penicillium oxalicum strain PJ3; Penicillium oxalicum [Kim 2015]
- requirement of a thiol group for the activity; Burkholderia sp. a13(2014) [Graminho 2015]
- the enzyme has an active-site motif RHGXRXP and a remote C-teminal His-Asp (HD motif) which takes part in the catalysis; Penicillium oxalicum [Lee 2015]
- the enzyme structure possesses a phosphate-binding pocket with residues R54, H55, R58, I61, R146, W272, H315, E316, and V317 involved in phosphate ligand binding; Prevotella ruminicola [Mootapally 2016]
- the phytase seems to possess improved adaptability to the low pH condition caused by the gastric acid in livestock and poultry stomachs; uncultured bacterium [Tan 2015]
- three-dimensional structural model, overview; uncultured bacterium [Tan 2016]
- evolution (the consensus sequence RHGXRXP and HD, typical of histidine acid phosphatases); Penicillium chrysogenum [Ribeiro Correa 2015]
- evolution (the enzyme belongs to the histidine acid phosphatase (HAP) family); uncultured bacterium, Loigolactobacillus coryniformis [Tan 2015, Demir 2018]
- evolution (the enzyme belongs to the histidine acid phosphatase family, it contains the active-site motif RHGXRXP); Penicillium oxalicum [Lee 2015]
- evolution (the enzyme sequence contains histidine acid phosphatase (HAP) motifs (RHGXRXP and HD), indicating the classification of this enzyme in the HAP phytase family); Burkholderia sp. a13(2014) [Graminho 2015]
- malfunction (disruption of Candida albicans orf19.3727 leads to decreased phytase activity, reduced ability to form hyphae, attenuated in vitro adhesion, and reduced ability to penetrate human epithelium, which are the major virulence attributes of this yeast); Candida albicans [Tsang 2017]
- physiological function (phytase degrades phytates to release phosphate and other essential ions. It is widespread in nature, found in plants, animals and microorganisms. The use of phytase reduces phosphate excretion in monogastric animals and avoids supplementation of feeds with inorganic phosphate. Animal stomach is the main functional site for phytase-mediated dephosphorylation in the gastrointestinal tract); Enterobacter sp. ACSS [Chanderman 2016]
- physiological function (phytase hydrolyzes phytic acid (myo-inositol-hexakisphosphate), which is the major storage form of phosphorus in cereals, legumes, and oilseed crops); Penicillium oxalicum [Lee 2015]
- physiological function (phytases are a special class of phosphatases that sequentially hydrolyse phytic acid to less-phosphorylated myo-inositol which release inorganic phosphates. This class of enzyme is widely distributed in nature and has been isolated from several sources, including plants, animals, and microorganisms); Burkholderia sp. a13(2014) [Graminho 2015]
- physiological function (the enzyme encoded by orf19.3727 of Candida albicans plays a key role in fungal pathogenesis, functional role of orf19.3727 in yeast-to-hyphal morphogenesis, adhesion, and in vitro virulence. Candida albicans orf19.3727 contributes to phytase activity and is crucial for hyphal growth, adhesion, and cellular invasion, and ultimately to its pathogenic potential); Candida albicans [Tsang 2017]
- physiological function (transgenic expression in Brassica napus. Transgenic lines exhibit significantly higher exuded phytase activity when compared to wild-type controls. Transgenic Brassica napus has significantly improved phosphate uptake and plant biomass. Seed yields of transgenic increase by 59% when compared to wild-type. When phytate is used as the sole phosphate source, phosphate accumulation in seeds increases by 47. Phytase activities in transgenic canola seeds range from 1,138 to 1,605 U/kg seeds, while no phytase activity is detected in wild-type seeds. Phytic acid content in seeds is significantly lower than in wild-type); Escherichia coli [Wang 2013]

References:
[Maiti 1974] Maiti, I.B.; Majumder, A.L.; Biswas, B.B. Purification and mode of action of phytase from Phaseolus aureus (1974), Phytochemistry, 13, 1047-1051.
[Hubel 1996] Hubel, F.; Beck, E. Maize root phytase. Purification, characterization, and localization of enzyme activity and its putative substrate (1996), Plant Physiol., 112, 1429-1436.
[Greiner 1998] Greiner, R.; Konietzny, U.; Jany, K.D. Purification and properties of a phytase from rye (1998), J. Food Biochem., 22, 143-161.
[Greiner 1999] Greiner, R.; Alminger, M.L. Purification and characterization of a phytate-degrading enzyme from germinated oat (Avena sativa) (1999), J. Sci. Food Agric., 79, 1453-1460.
[Greiner 1993] Greiner, R.; Konietzny, U.; Jany, K.D. Purification and characterization of two phytases from Escherichia coli (1993), Arch. Biochem. Biophys., 303, 107-113.
[Sutardy; Buckle 1986] Sutardy; Buckle, K.A. The characteristics of soybean phytase (1986), J. Food Biochem., 10, 197-216.
[Scott 1986] Scott, J.J.; Loewus, F.A. A calcium-activated phytase from pollen of Lilium longiflorum (1986), Plant Physiol., 82, 333-335.
[Hara 1985] Hara, A.; Ebina, S.; Kondo, A.; Funaguma, T. A new type of phytase from pollen of Typha latifolia L. (1985), Agric. Biol. Chem., 49, 3539-3544.
[Mandal 1972] Mandal, N.C.; Burman, S.; Biswas, B.B. Isolation, purification and characterization of phytase from germinating mung beans (1972), Phytochemistry, 11, 495-502.
[Laboure 1993] Laboure, A.M.; Gagnon, J.; Lescure, A.M. Purification and characterization of a phytase (myo-inositol-hexakisphosphate phosphohydrolase) accumulated in maize (Zea mays) seedlings during germination (1993), Biochem. J., 295, 413-419.
[Rodriguez 2000] Rodriguez, E.; Mullaney, E.J.; Lei, X.G. Expression of the Aspergillus fumigatus phytase gene in Pichia pastoris and characterization of the recombinant enzyme (2000), Biochem. Biophys. Res. Commun., 268, 373-378.
[Lassen 2001] Lassen, S.F.; Breinholt, J.; Ostergaard, P.R.; Brugger, R.; Bischoff, A.; Wyss, M.; Fuglsang, C.C. Expression, gene cloning, and characterization of five novel phytases from four basidiomycete fungi: Peniophora lycii, Agrocybe pediades, a Ceriporia sp., and Trametes pubescens (2001), Appl. Environ. Microbiol., 67, 4701-4707.
[Ullah 2000] Ullah, A.H.; Sethumadhavan, K.; Lei, X.G.; Mullaney, E.J. Biochemical characterization of cloned Aspergillus fumigatus phytase (phyA) (2000), Biochem. Biophys. Res. Commun., 275, 279-285.
[Ullah 2002] Ullah, A.H.; Sethumadhavan, K.; Mullaney, E.J.; Ziegelhoffer, T.; Austin-Phillips, S. Cloned and expressed fungal phyA gene in alfalfa produces a stable phytase (2002), Biochem. Biophys. Res. Commun., 290, 1343-1348.
[Ullah 2003a] Ullah, A.H.J.; Sethumadhavan, K. PhyA gene product of Aspergillus ficuum and Peniophora lycii produces dissimilar phytases (2003), Biochem. Biophys. Res. Commun., 303, 463-468.
[Ullah 2003b] Ullah, A.H.; Sethumadhavan, K.; Mullaney, E.J.; Ziegelhoffer, T.; Austin-Phillips, S. Fungal phyA gene expressed in potato leaves produces active and stable phytase (2003), Biochem. Biophys. Res. Commun., 306, 603-609.
[Oh 2001] Oh, B.C.; Chang, B.S.; Park, K.H.; Ha, N.C.; Kim, H.K.; Oh, B.H.; Oh, T.K. Calcium-dependent catalytic activity of a novel phytase from Bacillus amyloliquefaciens DS11 (2001), Biochemistry, 40, 9669-9676.
[Casey 2003] Casey, A.; Walsh, G. Purification and characterization of extracellular phytase from Aspergillus niger ATCC 9142 (2003), Bioresour. Technol., 86, 183-188.
[Kim 2003] Kim, H.W.; Kim, Y.O.; Lee, J.H.; Kim, K.K.; Kim, Y.J. Isolation and characterization of a phytase with improved properties from Citrobacter braakii (2003), Biotechnol. Lett., 25, 1231-1234.
[Greiner 2002] Greiner, R. Purification and characterization of three phytases from germinated lupine seeds (Lupinus albus var. amiga) (2002), J. Agric. Food Chem., 50, 6858-6864.
[Casey 2004] Casey, A.; Walsh, G. Identification and characterization of a phytase of potential commercial interest (2004), J. Biotechnol., 110, 313-322.
[Choi 2001] Choi, Y.M.; Suh, H.J.; Kim, J.M. Purification and properties of extracellular phytase from Bacillus sp. KHU-10 (2001), J. Protein Chem., 20, 287-292.
[Andriotis 2003] Andriotis, V.M.; Ross, J.D. Isolation and characterisation of phytase from dormant Corylus avellana seeds (2003), Phytochemistry, 64, 689-699.
[Hegeman 2001] Hegeman, C.E.; Grabau, E.A. A novel phytase with sequence similarity to purple acid phosphatases is expressed in cotyledons of germinating soybean seedlings (2001), Plant Physiol., 126, 1598-1608.
[Vats 2005] Vats, P.; Banerjee, U.C. Biochemical characterisation of extracellular phytase (myo-inositol hexakisphosphate phosphohydrolase) from a hyper-producing strain of Aspergillus niger van Teighem (2005), J. Ind. Microbiol. Biotechnol., 32, 141-147.
[Kim 2006] Kim, T.; Mullaney, E.J.; Porres, J.M.; Roneker, K.R.; Crowe, S.; Rice, S.; Ko, T.; Ullah, A.H.; Daly, C.B.; Welch, R.; Lei, X.G. Shifting the pH profile of Aspergillus niger PhyA phytase to match the stomach pH enhances its effectiveness as an animal feed additive (2006), Appl. Environ. Microbiol., 72, 4397-4403.
[Weaver 2007] Weaver, J.D.; Mullaney, E.J.; Lei, X.G. Altering the substrate specificity site of Aspergillus niger PhyB shifts the pH optimum to pH 3.2 (2007), Appl. Microbiol. Biotechnol., 76, 117-122.
[Huang 2006] Huang, H.; Luo, H.; Yang, P.; Meng, K.; Wang, Y.; Yuan, T.; Bai, Y.; Yao, B. A novel phytase with preferable characteristics from Yersinia intermedia (2006), Biochem. Biophys. Res. Commun., 350, 884-889.
[Cowieson 2007] Cowieson, A.J.; Ravindran, V. Effect of phytic acid and microbial phytase on the flow and amino acid composition of endogenous protein at the terminal ileum of growing broiler chickens (2007), Br. J. Nutr., 98, 745-752.
[Luo 2007] Luo, H.; Huang, H.; Yang, P.; Wang, Y.; Yuan, T.; Wu, N.; Yao, B.; Fan, Y. A novel phytase appA from Citrobacter amalonaticus CGMCC 1696: gene cloning and overexpression in Pichia pastoris (2007), Curr. Microbiol., 55, 185-192.
[Ragon 2008] Ragon, M.; Neugnot-Roux, V.; Chemardin, P.; Moulin, G.; Boze, H. Molecular gene cloning and overexpression of the phytase from Debaryomyces castellii CBS 2923 (2008), Protein Expr. Purif., 58, 275-283.
[Greiner 2007b] Greiner, R.; Farouk, A.E.; Carlsson, N.G.; Konietzny, U. myo-inositol phosphate isomers generated by the action of a phytase from a Malaysian waste-water bacterium (2007), Protein J., 26, 577-584.
[Li 2008] Li, X.; Chi, Z.; Liu, Z.; Yan, K.; Li, H. Phytase production by a marine yeast Kodamea ohmeri BG3 (2008), Appl. Biochem. Biotechnol., 149, 183-193.
[Fu 2008] Fu, S.; Sun, J.; Qian, L.; Li, Z. Bacillus phytases: present scenario and future perspectives (2008), Appl. Biochem. Biotechnol., 151, 1-8.
[Huang 2009] Huang, H.; Shi, P.; Wang, Y.; Luo, H.; Shao, N.; Wang, G.; Yang, P.; Yao, B. Gene diversity of beta-propeller phytase in the intestinal contents of grass carp insight into the major phosphorus release from phytate in nature (2009), Appl. Environ. Microbiol., 75, 1508-1516.
[Kim 2008] Kim, M.S.; Weaver, J.D.; Lei, X.G. Assembly of mutations for improving thermostability of Escherichia coli AppA2 phytase (2008), Appl. Microbiol. Biotechnol., 79, 751-758.
[Huang 2008] Huang, H.; Luo, H.; Wang, Y.; Fu, D.; Shao, N.; Wang, G.; Yang, P.; Yao, B. A novel phytase from Yersinia rohdei with high phytate hydrolysis activity under low pH and strong pepsin conditions (2008), Appl. Microbiol. Biotechnol., 80, 417-426.
[Promdonkoy 2009] Promdonkoy, P.; Tang, K.; Sornlake, W.; Harnpicharnchai, P.; Kobayashi, R.S.; Ruanglek, V.; Upathanpreecha, T.; Vesaratchavest, M.; Eurwilaichitr, L.; Tanapongpipat, S. Expression and characterization of Aspergillus thermostable phytases in Pichia pastoris (2009), FEMS Microbiol. Lett., 290, 18-24.
[Shedova 2008] Shedova, E.; Lipasova, V.; Velikodvorskaya, G.; Ovadis, M.; Chernin, L.; Khmel, I. Phytase activity and its regulation in a rhizospheric strain of Serratia plymuthica (2008), Folia Microbiol. (Praha), 53, 110-114.
[Ullah 2008a] Ullah, A.H.; Sethumadhavan, K.; Mullaney, E.J. Salt effect on the pH profile and kinetic parameters of microbial phytases (2008), J. Agric. Food Chem., 56, 3398-3402.
[Rao 2008] Rao, D.E.; Rao, K.V.; Reddy, V.D. Cloning and expression of Bacillus phytase gene (phy) in Escherichia coli and recovery of active enzyme from the inclusion bodies (2008), J. Appl. Microbiol., 105, 1128-1137.
[Shao 2008] Shao, N.; Huang, H.; Meng, K.; Luo, H.; Wang, Y.; Yang, P.; Yao, B. Cloning, expression, and characterization of a new phytase from the phytopathogenic bacterium Pectobacterium wasabiae DSMZ 18074 (2008), J. Microbiol. Biotechnol., 18, 1221-1226.
[Farhat 2008] Farhat, A.; Chouayekh, H.; Ben Farhat, M.; Bouchaala, K.; Bejar, S. Gene cloning and characterization of a thermostable phytase from Bacillus subtilis US417 and assessment of its potential as a feed additive in comparison with a commercial enzyme (2008), Mol. Biotechnol., 40, 127-135.
[Watanabe 2009] Watanabe, T.; Ikeda, H.; Masaki, K.; Fujii, T.; Iefuji, H. Cloning and characterization of a novel phytase from wastewater treatment yeast Hansenula fabianii J640 and expression in Pichia pastoris (2009), J. Biosci. Bioeng., 108, 225-230.
[Fu 2011] Fu, D.; Li, Z.; Huang, H.; Yuan, T.; Shi, P.; Luo, H.; Meng, K.; Yang, P.; Yao, B. Catalytic efficiency of HAP phytases is determined by a key residue in close proximity to the active site (2011), Appl. Microbiol. Biotechnol., 90, 1295-1302.
[Dionisio 2011] Dionisio, G.; Madsen, C.; Holm, P.; Welinder, K.; Jorgensen, M.; Stoger, E.; Arcalis, E.; Brinch-Pedersen, H. Cloning and characterization of purple acid phosphatase phytases from wheat, barley, maize, and rice (2011), Plant Physiol., 156, 1087-1100.
[Wang 2013] Wang, Y.; Ye, X.; Ding, G.; Xu, F. Overexpression of phyA and appA genes improves soil organic phosphorus utilisation and seed phytase activity in Brassica napus (2013), PLoS ONE, 8, e60801.
[Chanderman 2016] Chanderman, A.; Puri, A.; Permaul, K.; Singh, S. Production, characteristics and applications of phytase from a rhizosphere isolated Enterobacter sp. ACSS (2016), Bioprocess Biosyst. Eng., 39, 1577-1587 .
[Pal Roy 2017] Pal Roy, M.; Datta, S.; Ghosh, S. A novel extracellular low-temperature active phytase from Bacillus aryabhattai RS1 with potential application in plant growth (2017), Biotechnol. Prog., 33, 633-641 .
[Yu 2015] Yu, P.; Wang, X.T.; Liu, J.W. Purification and characterization of a novel cold-adapted phytase from Rhodotorula mucilaginosa strain JMUY14 isolated from Antarctic (2015), J. Basic Microbiol., 55, 1029-1039 .
[Kim 2015] Kim, B.H.; Lee, J.Y.; Lee, P.C. Purification, sequencing and evaluation of a divergent phytase from Penicillium oxalicum KCTC6440 (2015), J. Gen. Appl. Microbiol., 61, 117-123 .
[Graminho 2015] Graminho, E.R.; Takaya, N.; Nakamura, A.; Hoshino, T. Purification, biochemical characterization, and genetic cloning of the phytase produced by Burkholderia sp. strain a13 (2015), J. Gen. Appl. Microbiol., 61, 15-23 .
[Tan 2015] Tan, H.; Wu, X.; Xie, L.; Huang, Z.; Gan, B.; Peng, W. Cloning, overexpression, and characterization of a metagenome-derived phytase with optimal activity at low pH (2015), J. Microbiol. Biotechnol., 25, 930-935 .
[Tan 2016] Tan, H.; Miao, R.; Liu, T.; Cao, X.; Wu, X.; Xie, L.; Huang, Z.; Peng, W.; Gan, B. Enhancing the thermal resistance of a novel acidobacteria-derived phytase by engineering of disulfide bridges (2016), J. Microbiol. Biotechnol., 26, 1717-1722 .
[Mootapally 2016] Mootapally, C.; Nathani, N.; Patel, A.; Jakhesara, S.; Joshi, C. Mining of ruminant microbial phytase (RPHY1) from metagenomic data of Mehsani buffalo breed identification, gene cloning, and characterization (2016), J. Mol. Microbiol. Biotechnol., 26, 252-260 .
[Ribeiro Correa 2015] Ribeiro Correa, T.; de Queiroz, M.; de Araujo, E. Cloning, recombinant expression and characterization of a new phytase from Penicillium chrysogenum (2015), Microbiol. Res., 170, 205-212 .
[Demir 2018] Demir, Y.; Dikbas, N.; Beydemir, S. Purification and biochemical characterization of phytase enzyme from Lactobacillus coryniformis (MH121153) (2018), Mol. Biotechnol., 60, 783-790 .
[Pal Roy 2016] Pal Roy, M.; Mazumdar, D.; Dutta, S.; Saha, S.P.; Ghosh, S. Cloning and expression of phytase appA gene from Shigella sp. CD2 in Pichia pastoris and comparison of properties with recombinant enzyme expressed in E. coli (2016), PLoS ONE, 11, e0145745 .
[Tsang 2017] Tsang, P.W.; Fong, W.P.; Samaranayake, L.P. Candida albicans orf19.3727 encodes phytase activity and is essential for human tissue damage (2017), PLoS ONE, 12, e0189219 .
[Lee 2015] Lee, S.; Cho, J.; Bok, J.; Kang, S.; Choi, Y.; Lee, P. Characterization, gene cloning, and sequencing of a fungal phytase, PhyA, from Penicillium oxalicum PJ3 (2015), Prep. Biochem. Biotechnol., 45, 336-347 .
[Niu 2017] Niu, C.; Yang, P.; Luo, H.; Huang, H.; Wang, Y.; Yao, B. Engineering the residual side chains of HAP phytases to improve their pepsin resistance and catalytic efficiency (2017), Sci. Rep., 7, 42133 .